Curated chemical-gene interactions, Comparative Toxicogenomics Database (part 1 of 2)
Organism: Rattus norvegicus

The compound results in increased expression of mRNA:
- Bax, Casp1, Casp3, Gsdmd, Il18, Nlrp3, Pycard, Tp53 (PMID 39515573)
- Bak1, Casp12, Casp9, Cycs, Ddit3, Hspa5 (PMID 28296042)
- Fndc3a, Icam1, Il1b, Il6, Nos2, Timp1 (PMID 11114790)
- Cxcl2 (PMID 11708899)
- Mt1a (PMID 19679144)

The compound results in increased expression of protein:
- Bak1, Casp12, Casp3, Casp9, Ddit3, Hspa5 (PMID 28296042)
- Bax, Casp1, Il1b, Nlrp3, Pycard, Tp53 (PMID 39515573)
- Cycs (PMID 34612572)
- Ftmt (PMID 19679144)
- Myc (PMID 19135467)

The compound results in decreased expression of mRNA:
- Cyp11a1, Cyp17a1, Hsd17b3, Star (PMID 29567110)
- Bcl2 (PMID 39515573)

The compound results in decreased expression of protein:
- Cyp11a1, Cyp17a1, Star (PMID 29567110)
- Bcl2 (PMID 34612572)

The compound results in increased activity of protein:
- Ggt1, Gpt (PMID 24112957)
- Cat (PMID 15535990)
- Nos2 (PMID 23463385)

The compound results in increased phosphorylation of protein:
- Map2k3, Map2k7, Mapk1, Mapk3 (PMID 29567110)

The compound results in decreased activity of protein:
- Cat, G6pd, Gsr (PMID 20950607)

The compound results in increased expression of protein modified form:
- Casp3 (PMID 34612572)

The compound results in increased methylation of protein:
- H3f4 (PMID 19371620)

The compound results in increased secretion of protein:
- Ldha (PMID 39515573)

The compound results in increased cleavage of protein:
- Parp1 (PMID 19135467)

Interactions in context:
- [the compound results in increased abundance of Nickel] which results in decreased expression of ARHGEF9 mRNA (PMID 31734292)
- [the compound results in increased abundance of Nickel] which results in decreased expression of ATAT1 mRNA (PMID 31734292)
- [the compound results in increased abundance of Nickel] which results in increased expression of ATF6 mRNA (PMID 31734292)
- Acetylcysteine inhibits the reaction [the compound results in increased expression of BAK1 mRNA] (PMID 28296042)
- Acetylcysteine inhibits the reaction [the compound results in increased expression of BAK1 protein] (PMID 28296042)
- benzyloxycarbonyltyrosyl-valyl-alanyl-aspartic acid fluoromethyl ketone inhibits the reaction [the compound results in increased expression of BAK1 mRNA] (PMID 39515573)
- TEMPO inhibits the reaction [the compound results in increased expression of BAK1 mRNA] (PMID 28296042)
- TEMPO inhibits the reaction [the compound results in increased expression of BAK1 protein] (PMID 28296042)
- benzyloxycarbonyltyrosyl-valyl-alanyl-aspartic acid fluoromethyl ketone inhibits the reaction [the compound results in increased expression of BAX mRNA] (PMID 39515573)
- benzyloxycarbonyltyrosyl-valyl-alanyl-aspartic acid fluoromethyl ketone inhibits the reaction [the compound results in increased expression of BAX protein] (PMID 39515573)
- benzyloxycarbonyltyrosyl-valyl-alanyl-aspartic acid fluoromethyl ketone inhibits the reaction [the compound results in decreased expression of BCL2 mRNA] (PMID 39515573)
- benzyloxycarbonyltyrosyl-valyl-alanyl-aspartic acid fluoromethyl ketone inhibits the reaction [the compound results in decreased expression of BCL2 protein] (PMID 39515573)
- Selenium inhibits the reaction [the compound results in decreased expression of BCL2 protein] (PMID 34612572)
- [the compound results in increased abundance of Nickel] which results in increased expression of BMP2 mRNA (PMID 31734292)
- [the compound results in increased abundance of Nickel] which results in increased expression of CACNA1I mRNA (PMID 31734292)
- Acetylcysteine inhibits the reaction [the compound results in increased expression of CASP1 mRNA] (PMID 39515573)
- Acetylcysteine inhibits the reaction [the compound results in increased expression of CASP1 protein] (PMID 39515573)
- benzyloxycarbonyltyrosyl-valyl-alanyl-aspartic acid fluoromethyl ketone inhibits the reaction [the compound results in increased expression of CASP1 mRNA] (PMID 39515573)
- benzyloxycarbonyltyrosyl-valyl-alanyl-aspartic acid fluoromethyl ketone inhibits the reaction [the compound results in increased expression of CASP1 protein] (PMID 39515573)
- Acetylcysteine inhibits the reaction [the compound results in increased expression of CASP12 mRNA] (PMID 28296042)
- Acetylcysteine inhibits the reaction [the compound results in increased expression of CASP12 protein] (PMID 28296042)
- Selenium inhibits the reaction [the compound results in increased expression of CASP12 protein] (PMID 34612572)
- TEMPO inhibits the reaction [the compound results in increased expression of CASP12 mRNA] (PMID 28296042)
- TEMPO inhibits the reaction [the compound results in increased expression of CASP12 protein] (PMID 28296042)
- Acetylcysteine inhibits the reaction [the compound results in increased expression of CASP3 protein] (PMID 28296042)
- benzyloxycarbonyltyrosyl-valyl-alanyl-aspartic acid fluoromethyl ketone inhibits the reaction [the compound results in increased expression of and results in increased cleavage of CASP3 protein] (PMID 39515573)
- benzyloxycarbonyltyrosyl-valyl-alanyl-aspartic acid fluoromethyl ketone inhibits the reaction [the compound results in increased expression of CASP3 mRNA] (PMID 39515573)
- the compound results in increased expression of and results in increased cleavage of CASP3 protein (PMID 39515573)
- Selenium inhibits the reaction [the compound results in increased expression of CASP3 protein] (PMID 34612572)
- Selenium inhibits the reaction [the compound results in increased expression of CASP3 protein modified form] (PMID 34612572)
- TEMPO inhibits the reaction [the compound results in increased expression of CASP3 protein] (PMID 28296042)
- Acetylcysteine inhibits the reaction [the compound results in increased expression of CASP9 mRNA] (PMID 28296042)
- Acetylcysteine inhibits the reaction [the compound results in increased expression of CASP9 protein] (PMID 28296042)
- benzyloxycarbonyltyrosyl-valyl-alanyl-aspartic acid fluoromethyl ketone inhibits the reaction [the compound results in increased expression of CASP9 mRNA] (PMID 39515573)
- benzyloxycarbonyltyrosyl-valyl-alanyl-aspartic acid fluoromethyl ketone inhibits the reaction [the compound results in increased expression of CASP9 protein] (PMID 39515573)
- Selenium inhibits the reaction [the compound results in increased expression of CASP9 protein] (PMID 34612572)
- TEMPO inhibits the reaction [the compound results in increased expression of CASP9 mRNA] (PMID 28296042)
- TEMPO inhibits the reaction [the compound results in increased expression of CASP9 protein] (PMID 28296042)
- naringin inhibits the reaction [the compound results in decreased activity of CAT protein] (PMID 20950607)
- Selenium inhibits the reaction [the compound results in increased activity of CAT protein] (PMID 34612572)
- Zinc inhibits the reaction [the compound results in increased activity of CAT protein] (PMID 15535990)
- [the compound results in increased abundance of Nickel] which results in decreased expression of CD200 mRNA (PMID 31734292)
- [CGA protein co-treated with the compound] results in decreased expression of CYP11A1 mRNA (PMID 29567110)
- [CGA protein co-treated with the compound] results in decreased expression of CYP11A1 protein (PMID 29567110)
- [CGA protein co-treated with the compound] results in decreased expression of CYP17A1 mRNA (PMID 29567110)
- [CGA protein co-treated with the compound] results in decreased expression of CYP17A1 protein (PMID 29567110)
- [CGA protein co-treated with the compound] results in decreased expression of HSD17B3 mRNA (PMID 29567110)
- [CGA protein co-treated with the compound] results in decreased expression of STAR mRNA (PMID 29567110)
- [CGA protein co-treated with the compound] results in decreased expression of STAR protein (PMID 29567110)
- [the compound results in increased abundance of Nickel] which results in decreased expression of COL4A4 mRNA (PMID 31734292)
- Acetylcysteine inhibits the reaction [the compound results in increased expression of CYCS mRNA] (PMID 28296042)
- benzyloxycarbonyltyrosyl-valyl-alanyl-aspartic acid fluoromethyl ketone inhibits the reaction [the compound results in increased expression of CYCS mRNA] (PMID 39515573)
- Selenium inhibits the reaction [the compound results in increased expression of CYCS protein] (PMID 34612572)
- TEMPO inhibits the reaction [the compound results in increased expression of CYCS mRNA] (PMID 28296042)
- Acetylcysteine inhibits the reaction [the compound results in decreased expression of CYP11A1 mRNA] (PMID 29567110)
- Acetylcysteine inhibits the reaction [the compound results in decreased expression of CYP11A1 protein] (PMID 29567110)
- pyrazolanthrone inhibits the reaction [the compound results in decreased expression of CYP11A1 mRNA] (PMID 29567110)
- pyrazolanthrone inhibits the reaction [the compound results in decreased expression of CYP11A1 protein] (PMID 29567110)
- SB 203580 inhibits the reaction [the compound results in decreased expression of CYP11A1 mRNA] (PMID 29567110)
- SB 203580 inhibits the reaction [the compound results in decreased expression of CYP11A1 protein] (PMID 29567110)
- U 0126 inhibits the reaction [the compound results in decreased expression of CYP11A1 mRNA] (PMID 29567110)
- U 0126 inhibits the reaction [the compound results in decreased expression of CYP11A1 protein] (PMID 29567110)
- Acetylcysteine inhibits the reaction [the compound results in decreased expression of CYP17A1 mRNA] (PMID 29567110)
- Acetylcysteine inhibits the reaction [the compound results in decreased expression of CYP17A1 protein] (PMID 29567110)
- pyrazolanthrone inhibits the reaction [the compound results in decreased expression of CYP17A1 mRNA] (PMID 29567110)
- pyrazolanthrone inhibits the reaction [the compound results in decreased expression of CYP17A1 protein] (PMID 29567110)
- SB 203580 inhibits the reaction [the compound results in decreased expression of CYP17A1 mRNA] (PMID 29567110)
- SB 203580 inhibits the reaction [the compound results in decreased expression of CYP17A1 protein] (PMID 29567110)
- U 0126 inhibits the reaction [the compound results in decreased expression of CYP17A1 mRNA] (PMID 29567110)
- U 0126 inhibits the reaction [the compound results in decreased expression of CYP17A1 protein] (PMID 29567110)
- [the compound results in increased abundance of Nickel] which results in decreased expression of CYP1B1 mRNA (PMID 31734292)
- [the compound results in increased abundance of Nickel] which results in decreased expression of CYP27A1 mRNA (PMID 31734292)
- Acetylcysteine inhibits the reaction [the compound results in increased expression of DDIT3 mRNA] (PMID 28296042)
- Acetylcysteine inhibits the reaction [the compound results in increased expression of DDIT3 protein] (PMID 28296042)
- TEMPO inhibits the reaction [the compound results in increased expression of DDIT3 mRNA] (PMID 28296042)
- TEMPO inhibits the reaction [the compound results in increased expression of DDIT3 protein] (PMID 28296042)
- [the compound results in increased abundance of Nickel] which results in decreased expression of DDX17 mRNA (PMID 31734292)
- [the compound results in increased abundance of Nickel] which results in decreased expression of DDX39B mRNA (PMID 31734292)
- [the compound results in increased abundance of Nickel] which results in increased expression of ETS1 mRNA (PMID 31734292)
- naringin inhibits the reaction [the compound results in decreased activity of G6PD protein] (PMID 20950607)
- troxerutin inhibits the reaction [the compound results in increased activity of GGT1 protein] (PMID 24112957)
- troxerutin inhibits the reaction [the compound results in increased activity of GPT protein] (PMID 24112957)
- [the compound results in increased abundance of Nickel] which results in decreased expression of GPX4 mRNA (PMID 31734292)
- Acetylcysteine inhibits the reaction [the compound results in increased expression of and results in increased cleavage of GSDMD protein] (PMID 39515573)
- Acetylcysteine inhibits the reaction [the compound results in increased expression of GSDMD mRNA] (PMID 39515573)
- benzyloxycarbonyltyrosyl-valyl-alanyl-aspartic acid fluoromethyl ketone inhibits the reaction [the compound results in increased expression of and results in increased cleavage of GSDMD protein] (PMID 39515573)
- benzyloxycarbonyltyrosyl-valyl-alanyl-aspartic acid fluoromethyl ketone inhibits the reaction [the compound results in increased expression of GSDMD mRNA] (PMID 39515573)
- the compound results in increased expression of and results in increased cleavage of GSDMD protein (PMID 39515573)
- naringin inhibits the reaction [the compound results in decreased activity of GSR protein] (PMID 20950607)
- Acetylcysteine inhibits the reaction [the compound results in decreased expression of HSD17B3 mRNA] (PMID 29567110)
- pyrazolanthrone inhibits the reaction [the compound results in decreased expression of HSD17B3 mRNA] (PMID 29567110)
- SB 203580 inhibits the reaction [the compound results in decreased expression of HSD17B3 mRNA] (PMID 29567110)
- U 0126 inhibits the reaction [the compound results in decreased expression of HSD17B3 mRNA] (PMID 29567110)
- [the compound results in increased abundance of Nickel] which results in decreased expression of HSD17B7 mRNA (PMID 31734292)
- Acetylcysteine inhibits the reaction [the compound results in increased expression of HSPA5 mRNA] (PMID 28296042)
- Acetylcysteine inhibits the reaction [the compound results in increased expression of HSPA5 protein] (PMID 28296042)
- TEMPO inhibits the reaction [the compound results in increased expression of HSPA5 mRNA] (PMID 28296042)
- TEMPO inhibits the reaction [the compound results in increased expression of HSPA5 protein] (PMID 28296042)
- Acetylcysteine inhibits the reaction [the compound results in increased expression of IL18 mRNA] (PMID 39515573)
- Acetylcysteine inhibits the reaction [the compound results in increased expression of IL18 protein] (PMID 39515573)
- benzyloxycarbonyltyrosyl-valyl-alanyl-aspartic acid fluoromethyl ketone inhibits the reaction [the compound results in increased expression of IL18 mRNA] (PMID 39515573)
- benzyloxycarbonyltyrosyl-valyl-alanyl-aspartic acid fluoromethyl ketone inhibits the reaction [the compound results in increased expression of IL18 protein] (PMID 39515573)
- Acetylcysteine inhibits the reaction [the compound results in increased expression of IL1B mRNA] (PMID 39515573)
- Acetylcysteine inhibits the reaction [the compound results in increased expression of IL1B protein] (PMID 39515573)
- benzyloxycarbonyltyrosyl-valyl-alanyl-aspartic acid fluoromethyl ketone inhibits the reaction [the compound results in increased expression of IL1B mRNA] (PMID 39515573)
- benzyloxycarbonyltyrosyl-valyl-alanyl-aspartic acid fluoromethyl ketone inhibits the reaction [the compound results in increased expression of IL1B protein] (PMID 39515573)
- [the compound results in increased abundance of Nickel] which results in decreased expression of KIF1B mRNA (PMID 31734292)
- Acetylcysteine inhibits the reaction [the compound results in increased secretion of LDHA protein] (PMID 39515573)
- benzyloxycarbonyltyrosyl-valyl-alanyl-aspartic acid fluoromethyl ketone inhibits the reaction [the compound results in increased secretion of LDHA protein] (PMID 39515573)

Compound: nickel sulfate (MeSH C029938)
